arachidonyl-2-chloroethylamide
Rattus norvegicus, Comparative Toxicogenomics Database, MeSH C119325

Arachidonyl-2-chloroethylamide results in decreased expression of mRNA:
- Agrp, Cartpt, Pomc (PMID 26468265)
- Drd2 (PMID 22791651)

Arachidonyl-2-chloroethylamide results in increased expression of mRNA:
- Esrrg, Fgf21 (PMID 27455076)
- Hcrt, Pmch (PMID 26468265)

Arachidonyl-2-chloroethylamide results in increased secretion of protein:
- Fgf21 (PMID 27455076)

Arachidonyl-2-chloroethylamide results in increased expression of protein:
- Olig2 (PMID 17880390)

Interactions in context:
- arachidonyl-2-chloroethylamide inhibits the reaction [[Water deficiency co-treated with Sodium Chloride, Dietary deficiency] results in increased expression of AVP mRNA] (PMID 26468265)
- [arachidonyl-2-chloroethylamide co-treated with Water deficiency co-treated with Sodium Chloride, Dietary deficiency] results in increased expression of CARTPT mRNA (PMID 26468265)
- CNR1 protein affects the reaction [arachidonyl-2-chloroethylamide results in increased phosphorylation of and results in increased activity of MAPK1 protein] (PMID 12734338)
- CNR1 protein affects the reaction [arachidonyl-2-chloroethylamide results in increased phosphorylation of and results in increased activity of MAPK3 protein] (PMID 12734338)
- arachidonyl-2-chloroethylamide results in increased phosphorylation of and results in increased activity of MAPK1 protein (PMID 12734338)
- arachidonyl-2-chloroethylamide results in increased phosphorylation of and results in increased activity of MAPK3 protein (PMID 12734338)
- arachidonyl-2-chloroethylamide inhibits the reaction [[Water deficiency co-treated with Sodium Chloride, Dietary deficiency] results in increased expression of OXT mRNA] (PMID 26468265)
- arachidonyl-2-chloroethylamide inhibits the reaction [[Water deficiency co-treated with Sodium Chloride, Dietary deficiency] results in increased secretion of OXT protein] (PMID 26468265)
- arachidonyl-2-chloroethylamide promotes the reaction [[Water deficiency co-treated with Sodium Chloride, Dietary deficiency] results in increased expression of PMCH mRNA] (PMID 26468265)
- arachidonyl-2-chloroethylamide inhibits the reaction [[Water deficiency co-treated with Sodium Chloride, Dietary deficiency] results in increased expression of POMC mRNA] (PMID 26468265)

Effects on cell and tissue processes:
- arachidonyl-2-chloroethylamide promotes the reaction [[Water deficiency co-treated with Sodium Chloride, Dietary deficiency] results in increased drinking behavior] (PMID 26468265)
- arachidonyl-2-chloroethylamide promotes the reaction [TRH protein results in increased monoatomic ion channel activity], in Paraventricular Hypothalamic Nucleus, Neurons (PMID 26470810)
